AIMP2: pathway-derived functional interactions
Reactome functional interaction network. Organism: Homo sapiens.

- AIMP2 is acted on by [activation] KIT, KITLG.
- AIMP2 is acted on by [catalysis] MAPK1, MAPK3.
- AIMP2 is functionally linked, without direction, to [same complex] AIMP1, DARS1, EEF1E1, EPRS1, IARS1, KARS1, LARS1, MARS1, QARS1, RARS1.